# rabankyrin-5
KEGG ortholog K20129
Symbol: ANKFY1

Functional classification:
* KEGG Orthology (KO) > Brite Hierarchies > Protein families: genetic information processing > Membrane trafficking
* Membrane trafficking > Endocytosis > Rab GTPases and associated proteins > Rab associated proteins

Genes in model organisms:
* Homo sapiens (human): ANKFY1
* Mus musculus (house mouse): Ankfy1
* Drosophila melanogaster (fruit fly): CG41099
* Caenorhabditis elegans (nematode): F22G12.4
* Rattus norvegicus (rat): Ankfy1
* Danio rerio (zebrafish): ankfy1

References:
* Schnatwinkel C et al. The Rab5 effector Rabankyrin-5 regulates and coordinates different endocytic mechanisms. PLoS Biol 2:E261 (2004) doi:10.1371/journal.pbio.0020261
